# Kcnj5 (potassium inwardly-rectifying channel, subfamily J, member 5)

Organism: Rattus norvegicus
Source: PhosphoSitePlus regulatory sites

Modified sites with a known effect (3):
- Y32 phosphorylation: IPKQARDyIPIATDR | function: activity, inhibited | PMID 10833508
- Y53 phosphorylation: GKKPRQRyMEKTGKC | function: activity, inhibited | PMID 10833508
- S191 phosphorylation: GCMFVKIsQPKKRAE | domain IRK | function: activity, inhibited | note: inhibition of channel open-state probability | PMID 14732702

Protein type: Channel, potassium; Membrane protein, integral; Membrane protein, multi-pass
UniProt: P48548
